MNXR199343: acyl-Kdo2-lipid IVA acyltransferase

Reaction: a fatty acyl-[acyl-carrier protein] + an alpha-Kdo-(2->4)-alpha-Kdo-(2->6)-(acyl)-[lipid IVA] = an alpha-Kdo-(2->4)-alpha-Kdo-(2->6)-(acyl)2-[lipid IVA] + a soluble [acyl-carrier protein]
Mass and charge balanced.
EC numbers: 2.3.1.243 (acyl-Kdo2-lipid IVA acyltransferase)

The same reaction in each source database:
- MetaCyc RXN-22489: a fatty acyl-[acyl-carrier protein] + an alpha-Kdo-(2->4)-alpha-Kdo-(2->6)-(acyl)-[lipid IVA] => an alpha-Kdo-(2->4)-alpha-Kdo-(2->6)-(acyl)2-[lipid IVA] + a soluble [acyl-carrier protein]
